4-nonylphenol
Micropterus salmoides, Comparative Toxicogenomics Database, MeSH C041594

4-nonylphenol results in increased expression of mRNA:
- CTSD (PMID 12470818)

4-nonylphenol results in decreased expression of mRNA:
- TRF (PMID 12470818)
